Representation of phosphoinositide 3-kinase/protein kinase B/mechanistic target of rapamycin sequential signaling pathway in breast cancer
Treatment strategies targeting the phosphoinositide 3-kinase/protein kinase B/mechanistic target of rapamycin pathway against triple-negative breast cancer. Chun-Xiao Ni, et al. World J Clin Oncol. 2025 May 24;16(5). PMC12149821, F1

Representation of phosphoinositide 3-kinase/protein kinase B/mechanistic target of rapamycin sequential signaling pathway in breast cancer. RTKs: Receptor tyrosine kinases; PI3K: Phosphoinositide 3-kinase; PIP: Piperine; PTEN: Phosphatase and tensin homolog; ERK: Extracellular signal-regulated kinase; AKT: Protein kinase B; mTOR: Mechanistic target of rapamycin; PDK1: 3-phosphoinositide dependent protein kinase-1; GSK-3: Glycogen synthase kinase 3; PRAS40: 40-kDa proline-rich protein kinase B substrate; FOXO1: Forkhead box O1; BAD: Bcl-2 agonist of cell death; MDM2: Murine double minute 2

Automatic matches of the figure's words to Homo sapiens gene names (unchecked): PTEN, PDK1, FOXO1, BAD, MDM2, CCND1
